Glycerol degradation via glycerol kinase pathway in Pectobacterium carotovorum subsp. carotovorum (strain PC1)

Class: Polyol metabolism

Sub-pathway: glycerone phosphate from sn-glycerol 3-phosphate (anaerobic route)
Step 1 of 1: Anaerobic glycerol-3-phosphate dehydrogenase subunit B, gene glpB (PC1_3956), UniProt C6DH98, EC 1.1.5.3
  a quinone + sn-glycerol 3-phosphate = dihydroxyacetone phosphate + a quinol [RHEA:18977]
  Cofactors: FMN
  Evidence for the pathway: by sequence model
